Pathway figure: Glyoxalase 1 (Glo1) sustains the metastatic phenotype of prostate cancer cells via epithelial‐to‐mesenchymal transition (EMT) control: involvement of miR‐101, hydroimidazolone (MG‐H1), argpyrimidine (AP) and TGF‐B1/Smads signalling pathway
Paper: Glyoxalase 1 sustains the metastatic phenotype of prostate cancer cells via EMT control. Cinzia Antognelli, et al. J Cell Mol Med. 2018 May;22(5):2865-2883. PMC5908125, Figure 9
Text mining of the figure suggests these Homo sapiens genes: GLO1, SMAD2, SMAD3, SMAD4, VIM

Caption: Glyoxalase 1 (Glo1) sustains the metastatic phenotype of prostate cancer cells via epithelial‐to‐mesenchymal transition (EMT) control: involvement of miR‐101, hydroimidazolone (MG‐H1), argpyrimidine (AP) and TGF‐β1/Smads signalling pathway. Glo1 up‐regulation, maintained by the decreased expression (X mark) of the tumour suppressor miR‐101, leads to MG‐H1‐AP depletion. In turn, MG‐H1‐AP depletion contributes to keep activated TGF‐β1/Smads signalling pathway that promotes EMT by inhibiting the epithelial markers E‐cadherin (E‐cad) and zonula occludens‐ (ZO‐1) and activating the mesenchymal markers vimentin (Vim) and N‐cadherin (N‐cad), together with MMP‐2 and MMP‐9, directly via Snail and/or indirectly via other TGF‐β1/Smad‐dependent EMT‐associated transcription factors. Altogether, these events sustain the invasive and migrating metastatic phenotype of prostate cancer cells
